The Tricarboxylate Transporter (TTT) Family (TC 2.A.80)
=======================================================

Transporter Classification Database family. Class 2: Electrochemical Potential-driven Transporters; subclass 2.A: Porters (uniporters, symporters, antiporters).

A single member of the TTT family has been both functionally characterized and sequenced, the TctABC transporter of Salmonella typhimurium. This system includes three components: TctA, a large (504 aa) transmembrane protein with 12 predicted TMSs, TctB, a small (144 aa) transmembrane protein with 4 putative TMSs, and TctC, a periplasmic tricarboxylate-binding receptor (325 aas). In these respects, TctABC resembles DctMQP of the TRAP-T family (TC #2.A.56). However, there is little or no significant sequence similarity between these two systems or between members of the two different families. TctC shows some sequence and motif similarities to the phosphonate (and other) binding receptors of bacteria (Tam and Saier, 1993). The homologues of these three proteins are found in Gram-negative bacteria, Gram-positive bacteria, and archaea. TctA homologues are the most conserved components of Tct family systems while TctB homologues are the least conserved.

All TctA homologues exhibit a well-conserved motif:

(Hy)6 G (Hy)3 G* (Hy)3 G* (Hy)2 P* G* (Hy) (Hy = a hydrophobic residue; * = a fully conserved residue.)

This motif comprises TMS 1, but it can also be found, less well conserved, in TMS 7. This fact suggests that these proteins arose by an internal gene duplication event where a 6 TMS-encoding element duplicated to give a 12 TMS-encoding gene.

TctC has been purified and studied (Sweet et al., 1979, 1984). It binds fluorocitrate, citrate, isocitrate and cis-aconitate with micromolar affinities and decreasing affinities in that order. Binding of citrate to this dimeric protein proved to be Na+-dependent while divalent cations (Zn2+, Mg2+ and Co2+) were inhibitory (Sweet et al., 1979). TctC homologues are found in large numbers of species of Bordetella and other β-proteobacteria (Antoine et al., 2003). Transport Kms for fluorocitrate, citrate and isocitrate are about 3 μM, 50 μM and 170 μM, respectively, and the Ka for Na+ is 0.4 mM (Ashton et al., 1980). Uptake is dependent on Na+ and the membrane potential and is completely blocked by the addition of protonophores. Mutants lacking the Tct system grow poorly or not at all on all three tricarboxylates and are resistant to fluorocitrates (Somers et al., 1981). The system is inducible when citrate or isocitrate, or to a lesser extent, cis-aconitate, is present in the growth medium (M.H. Saier, Jr., unpublished results). Induction depends on the sensor kinase/response regulator pair, TctE/TctD, encoded by genes that map adjacent to the tctABCoperon (Widenhorn et al., 1988).These systems have been reviewed (Winnen et al. 2003).

The generalized transport reaction probably catalyzed by TctABC is:

Tricarboxylate (out) + nNa+ (out) → tricarboxylate (in) + nNa+ (in).